Methylene Chloride
Rattus, Comparative Toxicogenomics Database, MeSH D008752

Interactions in context:
- GSTT1 protein affects the metabolism of Methylene Chloride (PMID 1848757, 8670055)
